Pathway: FAP: BMP
Organism: Homo sapiens
SIGNOR pathway: SIGNOR-FapBMPView

Recent findings support the hypothesis that Fibro/Adipogenic Progenitors (FAPs) are the cell population responsible for Heterotopic Ossification (HO) in skeletal muscle. FAPs are able to differentiate into osteoblasts when stimulated with Bone Morphogenetic Proteins (BMPs). These cytokines bind Type I and Type II serine/threonine receptors that transduce signal into the cell. SMAD-dependent pathway and SMAD-independent pathway (a MAPK signal transduction) up-regulate osteogenic transcription factors, such as RUNX2, DLX5 and SP7, starting osteoblast differentiation.

Causal relations, from stimulus to outcome:
- SMAD1/5/8 (protein family: SMAD9, SMAD1, SMAD5) is a component of SMAD1/5/8/SMAD4 (complex).
  Evidence (PMID 20957627; Homo sapiens): Whereas alk5 signalling is mediated by phosphorylation of smad2 and smad3 proteins, alk1 signalling is mediated by smad1, smad5, and smad8. Activated smads form a complex with the common smad (co-smad; smad4 in mammals) and shuttle into the nucleus.
- BMP2 (Bone morphogenetic protein 2) up-regulates BMP2 by binding.
  Evidence (PMID 11178121; Homo sapiens, muscle): Bmps are dimeric proteins with a single interchain disulfide bond. The dimeric conformation is an absolute requirement for the biological action and interaction with receptors
- BMP2 up-regulates the activity of BMPR2 by binding; target in BMPR1A/1B/2.
  Evidence (PMID 7791754; Chlorocebus aethiops): Under our assay conditions, bmp-2 binds better to bmpr-ii in combination with actr-i or bmpr-ib than in combination with bmpr-ia
- BMP2 up-regulates SMAD1/5/8 (protein family) (indirect).
  Evidence (PMID 22298955; Homo sapiens; inferred from 70% of family members): Neogenin, a transmembranous protein, was reported to regulate bmp receptor association with lipid raft, where bmp induces canonical smad1/5/8 phosphorylation.
- BMP2 up-regulates the activity of BMPR1A by binding.
  Evidence (PMID 18937504; in vitro): Here we report the high-resolution NMR structure of BMPR-IA ECD in solution, revealing that a large part of the ligand-binding epitope is unfolded and flexible before formation of the complex. The binding beta4beta5 loop of BMPR-IA passes through a structural rearrangement upon BMP-2 binding.
- BMP2 up-regulates BMPR1A by binding.
  Evidence (PMID 26330344): BMP interacts with specific receptors on the cell surface, BMP receptor types 1 and 2 (BMPr1 and BMPr2).
- BMP2 up-regulates MAPK14 (indirect).
  Evidence (PMID 12589053; Homo sapiens): Specific inhibitors for p38 kinase inhibited bmp2-induced adipocytic differentiation and transcriptional activation of ppargamma, whereas overexpression of smad6 had no effect on transcriptional activity of ppargamma.
- BMP2 up-regulates BMPR2 by binding; target in BMPR1A/1B/2.
  Evidence (PMID 7791754; Homo sapiens): Bmpr-ii is a transmembrane serine/threonine kinase that binds bmp-2 and bmp-7 in association with multiple type i receptors, including bmpr-ia/brk1, bmpr-ib, and actr-i, which is also an activin type i receptor.
- BMPR1A (Bone morphogenetic protein receptor type-1A) up-regulates the activity of SMAD1/5/8 (protein family) by phosphorylation.
  Evidence (PMID 19620713; Mus musculus, C3H10T1/2 cell): The expression of CA-BMPr1A and CA-BMPr1B mRNA was confirmed by RT-PCR using appropriate primers to distinguish expression of the constitutively active receptors from endogenous BMP receptors; specific antibodies for these receptors were not available. However, the functional effects of their expression, i.e., phosphorylation of Smad1/5/8 and p38 MAPK, verify overexpression of the constitutively active receptors (Fig. 3B). Thus, their overexpression provoked a substantial rise in the phosphorylation of Smad1/5/8 and p38 MAPK, known downstream phosphorylated intermediates in the BMP signaling pathway (Fig. 3B) (16, 17).
  Evidence (PMID 9442019; Homo sapiens, C2C12 cell, HEK-293-EBNA cell, L-6 myoblast cell): In this study, we isolated human Smad5 and found that Smad5 was involved in BMP-2 signaling cascades, which mediate the bone-inducing effects of BMP-2. Smad5 was directly serine-phosphorylated by BMPIR through a physical interaction. The activated Smad5 subsequently formed a complex with DPC4, and this complex was then translocated to the nucleus.
- BMPR1A up-regulates BMPR2 by binding.
  Evidence (PMID 10712517; Mus musculus): Using several complementary approaches, we investigated the formation of homomeric and heteromeric complexes between the two known bmp type i receptors
- BMPR1A up-regulates the activity of MAPK14 (indirect).
  Evidence (PMID 19620713; Mus musculus): The expression of CA-BMPr1A and CA-BMPr1B mRNA was confirmed by RT-PCR using appropriate primers to distinguish expression of the constitutively active receptors from endogenous BMP receptors; specific antibodies for these receptors were not available. However, the functional effects of their expression, i.e., phosphorylation of Smad1/5/8 and p38 MAPK, verify overexpression of the constitutively active receptors (Fig. 3B). Thus, their overexpression provoked a substantial rise in the phosphorylation of Smad1/5/8 and p38 MAPK, known downstream phosphorylated intermediates in the BMP signaling pathway (Fig. 3B) (16, 17).
- BMPR1A up-regulates the activity of MAP3K7 (indirect).
  Evidence (PMID 8533096; Mus musculus): We also examined whether TAK1 was activated by bone morphogenetic protein (BMP). BMP-4 also stimulated TAK1 activity in a time- and dose-dependent manner
- BMPR2 (Bone morphogenetic protein receptor type-2) up-regulates BMPR1A by phosphorylation; acting in BMPR1A/1B/2; target in BMPR1A/1B/2.
  Evidence (PMID 18756288; Homo sapiens): Bmp ligands bind to the bmp receptors bmpr1 and bmpr2, and bmpr2 then phosphorylates and activates bmpr1.
- BMPR2 up-regulates BMPR1A by binding.
  Evidence (PMID 7791754; Chlorocebus aethiops): Bmpr-ii is a transmembrane serine/threonine kinase that binds bmp-2 and bmp-7 in association with multiple type i receptors, including bmpr-ia/brk1, bmpr-ib, and actr-i, which is also an activin type i receptor.
- BMPR2 up-regulates the activity of BMPR1A by binding.
  Evidence (PMID 10712517; Mus musculus): Using several complementary approaches, we investigated the formation of homomeric and heteromeric complexes between the two known BMP type I receptors (BR-Ia and BR-Ib) and the BMP type II receptor (BR-II). Coimmunoprecipitation studies detected the formation of heteromeric and homomeric complexes among all the BMP receptor types even in the absence of ligand.
- MAPK14 (Mitogen-activated protein kinase 14) up-regulates the activity of SP7 by phosphorylation.
  Evidence (PMID 20682789; Mus musculus): We therefore propose that Osterix binds to Sp1 sequences on target gene promoters and that its phosphorylation by p38 enhances recruitment of coactivators to form transcriptionally active complexes
- MAPK14 up-regulates the activity of DLX5 by phosphorylation at Ser34 (MHHPSQEsPTLPESS).
  Evidence (PMID 18056716; Mus musculus): We show that Dlx5 is a novel substrate for p38 MAPK in vitro and in vivo and that Ser-34 and Ser-217 are the sites phosphorylated by p38
- MAPK14 up-regulates the activity of RUNX2 by phosphorylation.
  Evidence (PMID 20551513; Mus musculus): Mechanistic analysis revealed that the TAK1–MKK3/6–p38 MAPK axis phosphorylated Runx2, promoting its association with the coactivator CREB-binding protein (CBP), which was required to regulate osteoblast genetic programs. These findings reveal an in vivo function for p38β and establish that MAPK signaling is essential for bone formation in vivo.
- MAP3K7 (Mitogen-activated protein kinase kinase kinase 7) up-regulates the activity of MAP3K7 by phosphorylation at Ser192 (HMTNNKGsAAWMAPE), Thr178 (LKICDFGtACDIQTH), Thr184 (GTACDIQtHMTNNKG), Thr187 (CDIQTHMtNNKGSAA).
  Evidence (PMID 10702308; Homo sapiens): A mutant of TAK1 that lacks kinase activity is not phosphorylated either following IL-1 treatment or when coexpressed with TAB1, indicating that TAK1 phosphorylation is due to autophosphorylation. Furthermore, mutation to alanine of a conserved serine residue (Ser-192) in the activation loop between kinase domains VII and VIII abolishes both phosphorylation and activation of TAK1. These results suggest that IL-1 and ectopic expression of TAB1 both activate TAK1 via autophosphorylation of Ser-192.
  Evidence (PMID 20538596; in vitro): Analyses of phosphorylation site mutants of the activation segment indicate that autophosphorylation of Ser-192 precedes TAB1 phosphorylation and is followed by sequential phosphorylation of Thr-178, Thr-187, and finally Thr-184. Finally, we present a model for the chronological order of events governing TAB1-induced TAK1 autoactivation.
- MAP3K7 up-regulates the activity of MAP2K3 by phosphorylation.
  Evidence (PMID 21902831; Homo sapiens, myoblast): TAK1 can phosphorylate and activate MAP kinase kinase 3/6 (MKK3/6), and numerous studies have demonstrated a requirement for MKK3/6 activity in the initiation of myoblast differentiation, again in a p38-dependent manner.
  Evidence (PMID 17299140; Mus musculus): Taken together, our data indicate that TAK1 and TAB1 play a pivotal role as upstream signal transducers activating the MKK3-p38 MAPK signaling cascade that leads to the induction of type I collagen expression by TGF-beta(1). In addition, our findings also suggest that TAK1 has a novel function in regulation of the steady-state protein levels of MKK3 and p38 MAPK.
- MAP3K7 up-regulates the activity of MAP2K6 by phosphorylation.
  Evidence (PMID 11460167; Homo sapiens): The activity of tak1 to phosphorylate mkk6, which activates the jnk-p38 kinase pathway, is directly regulated by k63-linked polyubiquitination
  Evidence (PMID 21902831; Homo sapiens): Tak1 can phosphorylate and activate map kinase kinase 3/6 (mkk3/6), and numerous studies have demonstrated a requirement for mkk3/6 activity in the initiation of myoblast differentiation, again in a p38-dependent manner.
- DLX5 (Homeobox protein DLX-5) increases the expression of RUNX2 by transcriptional regulation (indirect).
  Evidence (PMID 22298955; Homo sapiens): Dlx5 can drive runx2 expression and osteogenic differentiation in developing cranial suture mesenchyme , indicat-ing that dlx5 can work as an upstream gene of runx2.
  Evidence (PMID 17335796; Homo sapiens): Dlx5 can drive runx2 expression and osteogenic differentiation in developing cranial suture mesenchyme.
- DLX5 up-regulates Osteoblast_differentiation (phenotype) (indirect).
  Evidence (PMID 12000792; Mus musculus): In conclusion, Dlx5 and Dlx6 are dynamic regulators of mammalian development, which are absolutely required for proper craniofacial and skeletal development and which display overlapping genetic functions in all tissues in which they are expressed. In addition, they appear to act as essential regulators of chondrogenesis and osteogenesis.
- RUNX2 (Runt-related transcription factor 2) increases the expression of BMP2 by transcriptional regulation (indirect).
  Evidence (PMID 15765505; Homo sapiens): Runx2 is an important mediator of the expression of bmp-2 in response to fgf stimulation in cranial bone development
- RUNX2 increases the expression of RUNX2 by transcriptional regulation (indirect).
  Evidence (PMID 11331591; Mus musculus): Together, these results suggest that the inhibition of cbfa1 transcription by TGF-_ requires both the presence of CBFA1 and CBFA1 binding to the cbfa1 promoter.
- RUNX2 up-regulates SP7 by transcriptional regulation (indirect).
  Evidence (PMID 16574347; Mus musculus): Osx promoter activity was up-regulated by 2 fold after Runx2 over-expression in ATDC5 cells. Osx Is Phosphorylated by p38 at Ser-73 and Ser-77
- RUNX2 up-regulates Osteoblast_differentiation (phenotype) (indirect).
  Evidence (PMID 9182762; Mus musculus): Osf2/cbfa1 as an osteoblast-specific transcription factor and as a regulator of osteoblast differentiation
- SP7 (Transcription factor Sp7) up-regulates Osteoblast_differentiation (phenotype) (indirect).
  Evidence (PMID 11792318; Mus musculus): Our results established that the novel transcription factor Osx is required for osteoblast differentiation and hence for bone formation.
- SMAD1/5/8/SMAD4 (complex: SMAD4, SMAD1/5/8) up-regulates DLX5 by transcriptional regulation (indirect).
  Evidence (PMID 12815054; Mus musculus, C2C12 cell): Over-expression of Smad1 or Smad5, mediators of BMP-signaling, also induced Dlx5 expression even in the absence of BMP-2 treatment concomitant with positive ALP staining
- SMAD1/5/8/SMAD4 (complex) up-regulates RUNX2 by transcriptional regulation (indirect).
  Evidence (PMID 27563484; Homo sapiens): Smad1/5/8-Smad4 complex transcribed Runx2 expression, as they complex with Runx2 to initiate other osteoblast gene expression.
  Evidence (PMID 11073979; Mus musculus, C2C12 cell): As shown in Fig. 8A, overexpression of Smad5 by itself induced Runx2 expression even in the absence of BMP-2 (lane 5). Western blot analysis also confirmed the induced level of Runx2 protein in C2C12-Sm5 cells (Fig. 8B)
- SMAD1/5/8/SMAD4 (complex) up-regulates the activity of RUNX2 by binding.
  Evidence (PMID 15573378; Homo sapiens, HeLa cell): The Runx2 WT and deletion constructs (1 –495, 1–464, and 1–432) all physically interact with the BMP2 responsive Smad 1
- MAP2K3 (Dual specificity mitogen-activated protein kinase kinase 3) up-regulates the activity of MAPK14 by phosphorylation at Tyr182 (TDDEMTGyVATRWYR), Thr180 (RHTDDEMtGYVATRW).
  Evidence (PMID 8622669; Homo sapiens): Mkk3 is a protein kinase that phosphorylates and activates p38 map kinase but does not phosphorylate the related jnk or erk map kinases.
  Evidence (PMID 7839144; Chlorocebus aethiops): Two human MAP kinase kinases (MKK3 and MKK4) were cloned that phosphorylate and activate p38 MAP kinase.
  Evidence (PMID 8622669; Homo sapiens): Mkk3 is a protein kinase that phosphorylates and activates p38 map kinase but does not phosphorylate the related jnk or erk map kinases. MKK3 is therefore a specific activator of p38 MAP kinase that is independent of the JNK and ERK signaling pathways.
  Evidence (PMID 7535770; Homo sapiens, neutrophil, macrophage, monocyte): Recently, two map kinase kinases (mkk3 and mkk4) that activate p38 map kinase have been identified. the mechanism of p38 activation is mediated by dual phosphorylation on thr-180 and tyr-182.
- MAP2K6 (Dual specificity mitogen-activated protein kinase kinase 6) up-regulates the activity of MAPK14 by phosphorylation at Tyr182 (TDDEMTGyVATRWYR), Thr180 (RHTDDEMtGYVATRW).
  Evidence (PMID 8974401; Homo sapiens, COS-7 cell): A MAP kinase kinase kinase (MAPKKK), termed ASK1, was identified that activated two different subgroups of MAP kinase kinases (MAPKK), SEK1 (or MKK4) and MKK3/MAPKK6 (or MKK6), which in turn activated stress-activated protein kinase (SAPK, also known as JNK; c-Jun amino-terminal kinase) and p38 subgroups of MAP kinases, respectively.
  Evidence (PMID 8622669; Chlorocebus aethiops): These data indicate that mkk6 phosphorylates p38 map kinase on thr-180 and tyr-182, the sites of phosphorylation that activate p38 map kinase
  Evidence (PMID 10480932; Homo sapiens): We have found that p38 mitogen-activated protein kinase, and its direct activator MKK6 are rapidly activated in response to TGF-beta.
  Evidence (PMID 20551513; Homo sapiens): Expression of a constitutively active mutant of MKK6 (MKK6-glu) (39), but not a kinase-inactive mutant of MKK6 (MKK6-K82A) (39), strongly promoted human MSC differentiation to osteoblasts as shown by increased ALP activity and extracellular matrix mineralization (Figure 4E). Furthermore, MKK6-glu–expressing osteoblasts were treated with inhibitors of p38, JNK, and MEK (Figure 4F). Only treatment with the p38 inhibitor SB203580 blocked the effects of MKK6-glu.
- MAP2K6 up-regulates the activity of MAP2K6 by phosphorylation.
  Evidence (PMID 10347227; Homo sapiens, HEK-293 cell): However, the autocatalytic activities of both mkk6 and mkk7 were enhanced by their coexpression with either mekk3 or mekk2.

Genes: BMP2, BMPR1A, BMPR2, DLX5, MAP2K3, MAP2K6, MAP3K7, MAPK14, RUNX2, SMAD1, SMAD4, SMAD5, SMAD9, SP7